MNXR126447: L-arabinose transport via ABC system

Reaction: L-arabinose [side 1] + H(+) [side 1] + ADP [side 1] + phosphate [side 1] = L-arabinose [side 2] + ATP [side 1] + H2O [side 1]
Mass and charge balanced. Transport between compartments.
Compounds:
- L-arabinose (MNXM1369602; chebi:17535), C5H10O5, charge 0, SMILES OC1OC[C@H](O)[C@H](O)[C@H]1O
- H(+) (MNXM1; mnx:PROTON), H, charge 1, SMILES [H+]
- ADP (MNXM40333; chebi:456216), C10H12N5O10P2, charge -3, SMILES NC1=NC=NC2=C1N=CN2[C@@H]1O[C@H](COP(=O)([O-])OP(=O)([O-])[O-])[C@@H](O)[C@H]1O
- phosphate (MNXM9; chebi:43474), HO4P, charge -2, SMILES [H]OP(=O)([O-])[O-]
- ATP (MNXM3; chebi:30616), C10H12N5O13P3, charge -4, SMILES NC1=NC=NC2=C1N=CN2[C@@H]1O[C@H](COP(=O)([O-])OP(=O)([O-])OP(=O)([O-])[O-])[C@@H](O)[C@H]1O
- H2O (WATER; mnx:WATER), H2O, charge 0, SMILES [H]O[H]

The same reaction in each source database:
- ModelSEED rxn05173 (L-arabinose transport via ABC system; ARBabc; L-Arabinose-ABC transport): H2O [inside] + ATP [inside] + L-Arabinose [outside] = ADP [inside] + Phosphate [inside] + H+ [inside] + L-Arabinose [inside]
- ModelSEED rxn08139 (L-arabinose transport via ABC system (periplasm); ARBabcpp; L-Arabinose-ABC transport; L-arabinose transport via ABC system): H2O [inside] + ATP [inside] + L-Arabinose [outside] = ADP [inside] + Phosphate [inside] + H+ [inside] + L-Arabinose [inside]
- ModelSEED rxn11063 (L-Arabinose-ABC transport; L-arabinose transport via ABC system; rbs_160): H2O [inside] + ATP [inside] + L-Arabinose [outside] = ADP [inside] + Phosphate [inside] + H+ [inside] + L-Arabinose [inside]
- VMH ARBabc: Water [cytosol] + ATP [cytosol] + L-arabinose [extracellular] => h [cytosol] + ADP [cytosol] + hydrogenphosphate [cytosol] + L-arabinose [cytosol]
- VMH ARBabcpp: Water [cytosol] + ATP [cytosol] + L-arabinose [periplasm] => h [cytosol] + ADP [cytosol] + hydrogenphosphate [cytosol] + L-arabinose [cytosol]
